One subsystem of yeast-GEM, a genome-scale metabolic model of Saccharomyces cerevisiae S288C, version 9.1.1: 16 reactions and 21 genes.

- 2-deoxy-D-ribose + ATP → 2-deoxy-D-ribose 5-phosphate + ADP + H+ in the cytoplasm. deoxyribokinase (EC 2.7.1.15), encoded by RBK1 [YCR036W].
- D-glucose 6-phosphate ⇌ D-glucose 1-phosphate in the cytoplasm. phosphoglucomutase (EC 5.4.2.2), encoded by PGM2 [YMR105C] or PGM1 [YKL127W]. PMID 18042468, 8119301.
- alpha-D-ribose 1-phosphate(2-) ⇌ ribose-5-phosphate in the cytoplasm. phosphopentomutase (EC 5.4.2.2, 5.4.2.7), encoded by PGM1 [YKL127W] or PGM2 [YMR105C] or PRM15 [YMR278W].
- ATP + ribose-5-phosphate → AMP + H+ + PRPP in the cytoplasm. phosphoribosylpyrophosphate synthetase (EC 2.7.6.1), encoded by (PRS1 [YKL181W] and PRS2 [YER099C]) or (PRS1 [YKL181W] and PRS3 [YHL011C]) or (PRS1 [YKL181W] and PRS4 [YBL068W]) or (PRS2 [YER099C] and PRS5 [YOL061W]) or (PRS4 [YBL068W] and PRS5 [YOL061W]). PMID 10212224.
- D-ribulose 5-phosphate ⇌ ribose-5-phosphate in the cytoplasm. ribose-5-phosphate isomerase (EC 5.3.1.6), encoded by RKI1 [YOR095C]. PMID 9763699.
- D-xylulose 5-phosphate + ribose-5-phosphate ⇌ glyceraldehyde 3-phosphate + sedoheptulose 7-phosphate in the cytoplasm. transketolase 1 (EC 2.2.1.1), encoded by TKL2 [YBR117C] or TKL1 [YPR074C]. PMID 8268320.
- glyceraldehyde 3-phosphate + sedoheptulose 7-phosphate ⇌ D-erythrose 4-phosphate + D-fructose 6-phosphate in the cytoplasm. transaldolase (EC 2.2.1.2), encoded by NQM1 [YGR043C] or TAL1 [YLR354C]. PMID 8300619.
- D-erythrose 4-phosphate + D-xylulose 5-phosphate ⇌ D-fructose 6-phosphate + glyceraldehyde 3-phosphate in the cytoplasm. transketolase 2 (EC 2.2.1.1), encoded by TKL2 [YBR117C] or TKL1 [YPR074C].
- ATP + D-ribose → ADP + H+ + ribose-5-phosphate in the cytoplasm. ribokinase (EC 2.7.1.15), encoded by RBK1 [YCR036W]. PMID 1964349. KEGG ID curated (PR #220)
- H+ + NADPH + 5-dehydro-D-gluconate → NADP(+) + D-gluconate in the cytoplasm. D-Gluconate:NADP+ 5-oxidoreductase (EC 1.1.1.-, 1.1.1.69), no gene assigned. added after the Biolog update (PR #149); rhea:23936;5-dehydro-D-gluconate_C Source
- D-glucose 6-phosphate + NADP(+) → 6-O-phosphono-D-glucono-1,5-lactone + H+ + NADPH in the cytoplasm. glucose 6-phosphate dehydrogenase (EC 1.1.1.49), encoded by ZWF1 [YNL241C]. PMID 2269430.
- 6-O-phosphono-D-glucono-1,5-lactone + H2O → 6-phospho-D-gluconate + H+ in the cytoplasm. 6-phosphogluconolactonase (EC 3.1.1.31), encoded by SOL4 [YGR248W] or SOL3 [YHR163W]. PMID 14454532.
- 6-phospho-D-gluconate + NADP(+) → CO2 + D-ribulose 5-phosphate + NADPH in the cytoplasm. phosphogluconate dehydrogenase (EC 1.1.1.44), encoded by GND2 [YGR256W] or GND1 [YHR183W]. PMID 24626.
- D-ribulose 5-phosphate ⇌ D-xylulose 5-phosphate in the cytoplasm. ribulose 5-phosphate 3-epimerase (EC 5.1.3.1), encoded by RPE1 [YJL121C]. PMID 9032985.
- ATP + D-gluconate ⇌ 6-phospho-D-gluconate + ADP + H+ in the cytoplasm. ATP:D-Gluconate 6-phosphotransferase (EC 2.7.1.12), encoded by YDR248C. added after new annotation (PR #142)
- 6-phospho-D-gluconate + H2O → phosphate + D-gluconate in the cytoplasm. 6-phosphogluconate phosphatase (EC 3.1.3.-, 3.1.3.2, 3.1.3.29), no gene assigned. metabolites observed in metabolomics data (PR #156) | model.S(610,3928) curated (PR #222)

Genes: SOL4, SOL3, RBK1, ZWF1, PGM2, PGM1, GND2, GND1, PRM15, PRS1, PRS2, PRS3, PRS4, PRS5, RKI1, RPE1, NQM1, TAL1, TKL2, TKL1, YDR248C

Subsystem: Pentose phosphate pathway